Acupoint catgut embedding attenuates fibromyalgia pain through attenuation of TRPV1 signaling pathway in mouse
Acupoint catgut embedding attenuates fibromyalgia pain through attenuation of TRPV1 signaling pathway in mouse. Feng-Chen Kao, et al. Iran J Basic Med Sci. 2024;27(1):66-73. PMC10722483, F6

Schematic diagram of TRPV1 and related molecules underlying ACE

Candidate Homo sapiens genes, from OCR of the figure and alias matching: TRPV1, ACE, MTOR
